Organisms with evidence: Zea mays, Arabidopsis thaliana, Avena sativa, Solanum tuberosum, Spinacia oleracea, Zea mays
Source: PlantCyc 17.0

Steps:
1. NAD+ + NADPH <=> NADH + NADP+ (EC 1.6.1.1, 1.6.1.3)
   enzyme: NAD(P) transhydrogenase [Solanum tuberosum], gene not recorded; inhibited by 2-(hydroxypropyl)phenylarsinate
   enzyme: NAD(P) transhydrogenase [Spinacia oleracea], gene not recorded; inhibited by thyroxine, adenosine 2'-monophosphate, p-chloromercuribenzoate
   follows step 3
2. NAD+ + ATP => H+ + NADP+ + ADP (EC 2.7.1, 2.7.1.23)
   enzyme: NAD kinase [Arabidopsis thaliana], encoded by AT3G21070; evidence: PMID 15247403, 15711971. Note: NAD kinases are ubiquitously present in all organisms and catalyze the synthesis of NADP from NAD and ATP. Two isoforms of NAD kinase have been detected in Arabidopsis thaliana. The cDNA encoding for NAD kinase (NADK1) was cloned and its molecular function confirmed by expression of the recombinant enzyme in E. coli. The transcripts of NADK1 were found in roots, shoots, leaves and flowers of Arabidopsis.
   enzyme: NAD kinase [Arabidopsis thaliana], encoded by NADK2 (AT1G21640)
   follows step 3
3. NADP+ + H2O => NAD+ + phosphate (EC 3.1.3.108)
   enzyme: NADP phosphatase [Avena sativa], gene not recorded
   follows step 1
4. 4 H+ [out] + NAD+ [in] + a ubiquinol <=> 5 H+ [in] + NADH [in] + a ubiquinone (EC 7.1.1.2)
   enzyme: NADH-ubiquinone oxidoreductase [Arabidopsis thaliana], encoded by AT5G37510 + AT5G08530 + AT2G20360 + AT4G02580 + AT1G79010 + AT5G11770 + AT5G67590 + AT2G33220 + AT3G03100 + AT3G12260 + AT2G02050 + AT4G16450 + AT2G47690 + AT3G08610 + AT5G52840 + ATMG00070 + AT1G49140 + ATMG00510 + ATMG00060 + ATMG00665 + ATMG00513 + AT5G66510 + AT1G47260 + AT3G48680 + AT5G63510 + AT3G57785 + AT2G42310 + AT2G27730 + AT2G31490 + AT4G20150; evidence: PMID 12837548. Note: Complex I is the internal NADH dehydrogenase responsible for the oxidation of NADH and reduction of ubiquinone. NADH may be derived from sources such as the TCA cycle, oxidation of pyruvate by pyruvate dehydrogenase or oxidation of glycine in green leaf mitochondria by glycine decarboxylase. The site of NADH oxidation faces the matrix of the mitochondrial membrane, therefore only matrix NADH is oxidized. Complex I is composed of phospholipids and polypeptides. As many as 30 polypeptides may be present with only a few participating in the redox reactions of the respiratory chain. Complex I contains a non-covalently bound flavin mononucleotide, a conserved set of five iron-sulfur (Fe-S) center proteins which in combination contain eight to nine Fe-S centers and possibly an internal ubiquinone. The iron is acid-labile, unlike the tetrapyrrole-bound Fe in cytochromes. Iron-sulfur centers are able to transfer only electrons through the oxidation/reduction of Fe2+/ Fe3+, respectively. As electrons pass through complex I, protons are translocated from the matrix to the intermembrane space. The H+/e- ratio is probably 2. A set of subunits encoded in the mitochondrial genome of eukaryotes (NAD proteins) forms a hydrophobic core in the complex. The remaining nuclear-encoded subunits consist of both peripheral, more hydrophilic components as well as a number of hydrophobic proteins from the membrane portion of the complex.
   enzyme: NADH ubiquinone oxidoreductase [Chlamydomonas reinhardtii], encoded by CHLREDRAFT_164272 + CHLREDRAFT_184222 + CHLREDRAFT_196834 + CHLREDRAFT_59411 + CHLREDRAFT_145512 + CHLREDRAFT_194458 + CHLREDRAFT_162765 + CHLREDRAFT_57090 + CHLREDRAFT_127639 + CHLREDRAFT_54440 + CHLREDRAFT_149240 + CHLREDRAFT_132151 + CHLREDRAFT_77311 + CHREPMP06 + CHREPMP03 + CHREPMP02 + CHREPMP05 + CHREPMP07 + GIO2-529. Note: Complex I (rotenone-sensitive NADH:ubiquinone oxidoreductase) is the largest membrane-bound multisubunit complex of the mitochondrial respiratory chain. With an apparent molecular mass between 959 kD and 1000 kD, the Chlamydomonas enzyme comprises 42 proteins.
   enzyme: NADH:ubiquinone reductase (H+-translocating) [Chlamydomonas reinhardtii], encoded by nda2; located in thylakoid membrane; evidence: PMID 19056727. Note: About this Enzyme Found in the thylakoid membranes of algal chloroplasts this NAD(P)H dehydrogenase mediates non-photochemical plastoquinone (PQ) reduction using stromal pyridine nucleotide (NADH or NADPH) electron donors. Non-photochemical reduction of PQ's occurs during starch fermentation under anaerobic conditions and promotes electron flow around PSI. Subsequent to this step, electrons are transferred to ferrodoxin and a Fe-hydrogenase, promoting H2 production. The enzyme contains noncovalently bound FMN as a flavin cofactor and preferentially uses NADH as the electron donor.
   enzyme: NADH:ubiquinone oxidoreductase (Complex I) 22 kDA subunit,mitochondrial [Chlamydomonas reinhardtii], encoded by NUOP3 (CHLREDRAFT_182226); evidence: PMID 17932292, 15710684, 15450959. Note: NADH:ubiquinone oxidoreductase (Complex I) 22 kDA subunit,mitochondrial, similar to At3g07480 gene product; unknown evolutionary origin MapMan: 9.1.2 mitochondrial electron transport / ATP synthesis.NADH-DH.localisation not clear
5. NADH + ATP => H+ + NADPH + ADP (EC 2.7.1, 2.7.1.86)
   enzyme: NADH kinase [Arabidopsis thaliana], encoded by AT3G21070; evidence: PMID 15247403, 15711971. Note: NAD kinases are ubiquitously present in all organisms and catalyze the synthesis of NADP from NAD and ATP. Two isoforms of NAD kinase have been detected in Arabidopsis thaliana. The cDNA encoding for NAD kinase (NADK1) was cloned and its molecular function confirmed by expression of the recombinant enzyme in E. coli. The transcripts of NADK1 were found in roots, shoots, leaves and flowers of Arabidopsis.
   enzyme: NADH kinase [Arabidopsis thaliana], gene not recorded; evidence: PMID 15347288, 15711971. Note: The cDNA encoding the NADH kinase (NADK3) was isolated from Arabidopsis thaliana and its molecular function to phosphorylate NADH confirmed with recombinant expressed protein from E. coli. Although the enzyme also accepted NAD as substrate the catalytic efficiency with NADH was considerably higher and the enzyme consequently considered as NADH kinase. Unlike the NADH kinases found in yeast the Arabidopsis enzyme was not confined to mitochondria but was associated to the cytosol.
   follows step 6
6. NADPH + H2O => NADH + phosphate (EC 3.1.3.108)
   enzyme: NADPH phosphatase [Zea mays], gene not recorded
   follows step 4

Genes (53): AT3G21070, NADK2, AT5G37510, AT5G08530, AT2G20360, AT4G02580, AT1G79010, AT5G11770, AT5G67590, AT2G33220, AT3G03100, AT3G12260, AT2G02050, AT4G16450, AT2G47690, AT3G08610, AT5G52840, ATMG00070, AT1G49140, ATMG00510, ATMG00060, ATMG00665, ATMG00513, AT5G66510, AT1G47260, AT3G48680, AT5G63510, AT3G57785, AT2G42310, AT2G27730, AT2G31490, AT4G20150, CHLREDRAFT_164272, CHLREDRAFT_184222, CHLREDRAFT_196834, CHLREDRAFT_59411, CHLREDRAFT_145512, CHLREDRAFT_194458, CHLREDRAFT_162765, CHLREDRAFT_57090, CHLREDRAFT_127639, CHLREDRAFT_54440, CHLREDRAFT_149240, CHLREDRAFT_132151, CHLREDRAFT_77311, CHREPMP06, CHREPMP03, CHREPMP02, CHREPMP05, CHREPMP07, GIO2-529, nda2, NUOP3

This is the pathway NAD(P)/NADPH interconversion

Identifier: PWY-5083
Pathway class: Metabolite Interconversion; NAD Metabolism
Linked pathways: NAD+ -> NAD de novo biosynthesis I
Expected taxonomic range: Fungi; Viridiplantae
References: PMID 6323400, 16658848, 3157549, 11337409, 15247403, 15347288, 12837548, 10944152, 10548498

Summary:
General Background The pyridine nucleotides coenzymes NAD and NADP are omnipresent in all living organisms and are involved in a vast amount of reactions with an enormous variety of corresponding enzymes (>17% of all classified enzymes). The majority of these enzymes exhibit absolute stereospecificity, and use the coenzymes as acceptors for a hydride ion (H-) or an equivalent thereof originating from the reaction substrate. In most cases there is a specific interaction between the enzyme and the coenzyme, causing a change in the coenzyme stereochemistry. Based on this fact the pyridine nucleotide coenzymes are sometimes referred to as "cosubstrates" [PMID 3157549]. The dynamics and regulative aspects of both phosphorylation and desphosphorylation of NAD and NADH are not well understood. Whereas the importance of e.g. NAD(H) and NADP(H) is obvious through their close involvement in energy metabolism and reductive biosynthesis, their interconversion and the role of some of the participating enzymes requires further research. About This Pathway NAD kinases are found in all organisms indicating a crucial role for this enzyme. The enzymes have been discussed in the context of maintaining a physiological balance of reactive oxygen species (ROS) generated in mitochondria [PMID 15247403], where significant changes in the NADP+/NAD+ ratio arte observed upon oxidative stress [PMID 11337409]. On the other side a novel NADH kinase has been identified in Arabidopsis which is not associated with mitochondria and related metabolic processes. This NADH kinase has been discussed in connection with an increased metabolic flexibility of nicotinamide metabolism by uncoupling NADP+ synthesis from the redox status of the corresponding pool. However, further research is required to precisely describe its physiological role in the cell [PMID 15347288]. The interconversion of NAD+ to NAD(H) can be performed by two enzymes that are included in this pathway, the NAD(P) transhydrogenase (E.C. 1.6.1.1) where another pyridine nucleotide redox carrier is the acceptor of the hydride ion [PMID 10548498], and the NADH-ubiquinone oxidoreductase (E.C. 1.6.5.3), (also referred to as complex I), which couples oxidation of NAD(H) to the reduction of ubiquinone (and vice versa) [PMID 12837548]. The hydrolysis of NADP and NADPH in plants is carried out by corresponding phosphatases in dependence on the plant developmental stages and metabolic requirements. The NADP phosphatase activity correlates with the dormancy state of Avena sativa caryopses being involved in the maintenance of steady ratios of NADP and NADPH during seed imbibition, in spite of likewise increased NAD kinase activities [PMID 10944152]. While all of the processes and reactions mentioned so far are universal, the last two enzymes in this pathway have been described only in certain eukaryotic organisms. NADH kinase has been described only in green plants and several yeast species [PMID 15347288, 642063, 642066], and NADPH phosphatase was described only in Zea mays [PMID 16658848].
